Possible Homo sapiens genes, matched automatically to the figure's text: ACACA, PIK3CD, PIK3CG, TNFRSF11A, PIK3CA, PIK3CB, PIK3R3, PIK3R4, PIK3R5, ACACB, TNFRSF11B, PIK3R6, TNFSF11

Caption: Based on the finding that the expression of the two molecules is upregulated during Ca++ depletion condition, it is proposed that these proteins are involved in the development of the precursor sclerocytes to the functionally active catabolic sclerocytes. OSTF forms with Cbl and Src a triple complex that stimulates the membrane-associated PI-3K and lipid metabolism. This metabolic chain is initiated by clustering integrins. These processes finally result in an increased mobility/migration of the catabolic sclerocytes and in an increased expression of the carbonic anhydrase gene. The latter enzyme generates protons that dissolve spicular CaCl2 (ACC), and causes spicule resorption. Presumably occurring pH shifts within the cells are counterbalanced by a vacuolar H+-transporting adenosine triphosphatase and the release of Cl− via the chloride/bicarbonate exchanger (see: ). In analogy to the differentiation pathway of mammalian osteoclasts it is proposed that also in sponges the differentiation of sclerocytes is under control of, hitherto unknown, differentiation factors and their receptors acting similar like OPG, RANKL and RANK in mammals.
Paper: Common Genetic Denominators for Ca++-Based Skeleton in Metazoa: Role of Osteoclast-Stimulating Factor and of Carbonic Anhydrase in a Calcareous Sponge. Werner E. G. Müller, et al. PLoS One. 2012;7(4):e34617. PMC3323548, Figure 8
Pathway figure: Common Genetic Denominators for Ca++-Based Skeleton in Metazoa: Role of Osteoclast-Stimulating Factor and of Carbonic Anhydrase in a Calcareous Sponge
